L-tryptophan biosynthesis in Methylobacterium radiotolerans (strain ATCC 27329 / DSM 1819 / JCM 2831 / NBRC 15690 / NCIMB 10815 / 0-1)

Class: Amino-acid biosynthesis

Sub-pathway: L-tryptophan from chorismate
Step 2 of 5: Anthranilate phosphoribosyltransferase, gene trpD (Mrad2831_3100), UniProt B1M5Q2, EC 2.4.2.18
  N-(5-phospho-beta-D-ribosyl)anthranilate + diphosphate = 5-phospho-alpha-D-ribose 1-diphosphate + anthranilate [RHEA:11768]
  Cofactors: Mg(2+)
  Evidence for the pathway: by sequence model
Step 5 of 5: Tryptophan synthase alpha chain, gene trpA (Mrad2831_3382), UniProt B1LSQ8, EC 4.2.1.20
  (1S,2R)-1-C-(indol-3-yl)glycerol 3-phosphate + L-serine = D-glyceraldehyde 3-phosphate + L-tryptophan + H2O [RHEA:10532]
  Function: The alpha subunit is responsible for the aldol cleavage of indoleglycerol phosphate to indole and glyceraldehyde 3-phosphate.
  Evidence for the pathway: by sequence model
Step 5 of 5: Tryptophan synthase beta chain, gene trpB (Mrad2831_1872), UniProt B1LSI6, EC 4.2.1.20
  (1S,2R)-1-C-(indol-3-yl)glycerol 3-phosphate + L-serine = D-glyceraldehyde 3-phosphate + L-tryptophan + H2O [RHEA:10532]
  Cofactors: pyridoxal 5'-phosphate
  Function: The beta subunit is responsible for the synthesis of L-tryptophan from indole and L-serine.
  Evidence for the pathway: by sequence model
